SBK1 (Homo sapiens): relations recorded in HumanCyc
These relations were computed from reaction records, so a cited paper may support only one of the underlying steps.

SBK1 catalyses a step that follows the step catalysed by OGA [PMID 11788610].